L-homocysteine biosynthesis in Bordetella parapertussis (strain 12822 / ATCC BAA-587 / NCTC 13253)

Class: Amino-acid biosynthesis

Sub-pathway: L-homocysteine from S-adenosyl-L-homocysteine
Step 1 of 1: Adenosylhomocysteinase, gene ahcY (BPP0195), UniProt Q7W1Z7, EC 3.13.2.1
  S-adenosyl-L-homocysteine + H2O = L-homocysteine + adenosine [RHEA:21708]
  Cofactors: NAD(+)
  Location: Cytoplasm
  Function: May play a key role in the regulation of the intracellular concentration of adenosylhomocysteine.
  Evidence for the pathway: by sequence model
